MNXR155811: reaction in the MetaNetX namespace

Reaction: 1,2-Diacyl-sn-glycerol dihexadecanoyl (MNXM1092848) + ATP (MNXM3) = 1,2-dihexadecanoyl-sn-glycerol 3-phosphate (MNXM1092872) + ADP (MNXM40333)
Not balanced or not checked.
Compounds:
- 1,2-Diacyl-sn-glycerol dihexadecanoyl (MNXM1092848; biggM:dgdi12hexdec)
- ATP (MNXM3; chebi:30616), C10H12N5O13P3, charge -4, SMILES NC1=NC=NC2=C1N=CN2[C@@H]1O[C@H](COP(=O)([O-])OP(=O)([O-])OP(=O)([O-])[O-])[C@@H](O)[C@H]1O
- 1,2-dihexadecanoyl-sn-glycerol 3-phosphate (MNXM1092872; biggM:dhex12decg3p)
- ADP (MNXM40333; chebi:456216), C10H12N5O10P2, charge -3, SMILES NC1=NC=NC2=C1N=CN2[C@@H]1O[C@H](COP(=O)([O-])OP(=O)([O-])[O-])[C@@H](O)[C@H]1O

The same reaction in each source database:
- BiGG DHPH: ATP C10H12N5O13P3 + 1,2-Diacyl-sn-glycerol dihexadecanoyl = ADP C10H12N5O10P2 + 1,2-dihexadecanoyl-sn-glycerol 3-phosphate
